PET117 (SGD:S000000860)
Organism: Saccharomyces cerevisiae S288C
Type: Gene Ontology causal activity model

Annotated activities:
- PET117 has no recorded molecular function [no data found: GO_REF:0000015]
- PET117 acts in mitochondrial respiratory chain complex IV assembly [mutant phenotype: PMID 8381337]
- PET117 acts in mitochondrial respiratory chain complex IV assembly (input COX15) [mutant phenotype: PMID 27998984]
Other statements:
- PET117 (located in mitochondrion) [high throughput direct assay: PMID 16823961]